MNXR100560: hydroxyarchaetidylserine decarboxylase

Reaction: CO2 (MNXM13) + 2-O-(3'-hydroxy)phytanyl-3-O-phytanyl-sn-glycero-l-phosphoethanolamine (MNXM6748) = 2-O-(3'-hydroxy)phytanyl-3-O-phytanyl-sn-glycero-l-phosphoserine (MNXM91071)
Not balanced or not checked.
Compounds:
- CO2 (MNXM13; chebi:16526), CO2, charge 0, SMILES O=C=O
- 2-O-(3'-hydroxy)phytanyl-3-O-phytanyl-sn-glycero-l-phosphoethanolamine (MNXM6748; biggM:3hdpgpe)
- 2-O-(3'-hydroxy)phytanyl-3-O-phytanyl-sn-glycero-l-phosphoserine (MNXM91071; biggM:3hdpgps)

The same reaction in each source database:
- BiGG HASD: CO2 CO2 + 2-O-(3'-hydroxy)phytanyl-3-O-phytanyl-sn-glycero-l-phosphoethanolamine = H+ + 2-O-(3'-hydroxy)phytanyl-3-O-phytanyl-sn-glycero-l-phosphoserine
- ModelSEED rxn10553 (hydroxyarchaetidylserine decarboxylase; HASD): H+ + 2-O-(3'-hydroxy)phytanyl-3-O-phytanyl-sn-glycero-l-phosphoserine = CO2 + 2-O-(3'-hydroxy)phytanyl-3-O-phytanyl-sn-glycero-l-phosphoethanolamine
